Reaction: manganese(II):oxygen oxidoreductase
KEGG reaction R11880

## Equation
4 Manganese(2+) + 2 Oxygen + 4 H2O <=> 4 Mn(IV)O2 + 8 H+

## Compounds
* H2O (C00001, H2O)
* Oxygen (C00007, O2)
* H+ (C00080, H)
* Manganese(2+) (C19610, Mn)
* Mn(IV)O2 (C21744)

## Enzymes
* manganese oxidase (EC 1.16.3.3)

## Comment
* two-step reaction (see R11881+R11882)

## Cross-references
* RHEA: 52243
